Curated chemical-gene interactions, Comparative Toxicogenomics Database
Organism: Mus musculus

The compound results in increased expression of mRNA:
- Mir125a, Mir125b-1, Mir150, Mir214 (PMID 24334028)
- MIR125B2 (PMID 29122578)
- Nr1h4 (PMID 37632784)
- Ryr2 (PMID 21924056)
- Sox2 (PMID 27288437)

The compound results in decreased expression of protein:
- Abcb11, Abcc2, Abcc4, Slc10a1 (PMID 37632784)
- Grk2 (PMID 9788834)

The compound results in decreased expression of mRNA:
- Il1b, Mmp8, Tgfb1 (PMID 15921778)
- Ddit4 (PMID 27288437)
- Nr0b2 (PMID 37632784)

The compound results in increased expression of protein:
- Cyp2c70, Cyp7a1 (PMID 37632784)
- Grk2 (PMID 10455254)
- Jph2 (PMID 22375019)

The compound results in increased phosphorylation of protein:
- Mapk1, Mapk3 (PMID 18787115)
- Akt1 (PMID 27288437)

The compound results in decreased activity of protein:
- Kcnj11 (PMID 16325804)
- Ryr2 (PMID 37850394)

The compound results in decreased expression of protein modified form:
- App (PMID 20579773)

Interactions in context:
- the compound inhibits the reaction [ADRB2 results in decreased susceptibility to Histamine] (PMID 12198331)
- the compound inhibits the reaction [ADRB2 results in increased expression of GRK2 protein] (PMID 12198331)
- ADRB3 affects the susceptibility to the compound (PMID 11159692)
- ARRB1 gene mutant form inhibits the reaction [the compound results in increased expression of MIR125A mRNA] (PMID 24334028)
- ARRB1 gene mutant form inhibits the reaction [the compound results in increased expression of MIR125B-1 mRNA] (PMID 24334028)
- ARRB1 gene mutant form inhibits the reaction [the compound results in increased expression of MIR150 mRNA] (PMID 24334028)
- ARRB1 gene mutant form inhibits the reaction [the compound results in increased expression of MIR214 mRNA] (PMID 24334028)
- the compound promotes the reaction [ARRB1 protein binds to DROSHA protein] (PMID 24334028)
- the compound promotes the reaction [ARRB1 protein binds to HNRNPA1 protein] (PMID 24334028)
- the compound inhibits the reaction [Cisplatin results in increased expression of BAX protein] (PMID 24012798)
- the compound inhibits the reaction [Cisplatin results in increased cleavage of and results in increased activity of CASP3 protein] (PMID 24012798)
- GRK5 gene mutant form inhibits the reaction [the compound results in increased expression of MIR125A mRNA] (PMID 24334028)
- GRK5 gene mutant form inhibits the reaction [the compound results in increased expression of MIR125B-1 mRNA] (PMID 24334028)
- GRK5 gene mutant form inhibits the reaction [the compound results in increased expression of MIR150 mRNA] (PMID 24334028)
- GRK5 gene mutant form inhibits the reaction [the compound results in increased expression of MIR214 mRNA] (PMID 24334028)
- GRK6 gene mutant form inhibits the reaction [the compound results in increased expression of MIR125A mRNA] (PMID 24334028)
- GRK6 gene mutant form inhibits the reaction [the compound results in increased expression of MIR125B-1 mRNA] (PMID 24334028)
- GRK6 gene mutant form inhibits the reaction [the compound results in increased expression of MIR150 mRNA] (PMID 24334028)
- GRK6 gene mutant form inhibits the reaction [the compound results in increased expression of MIR214 mRNA] (PMID 24334028)
- Erlotinib Hydrochloride inhibits the reaction [the compound results in increased phosphorylation of MAPK1 protein] (PMID 18787115)
- Erlotinib Hydrochloride inhibits the reaction [the compound results in increased phosphorylation of MAPK3 protein] (PMID 18787115)
- the compound inhibits the reaction [N-Formylmethionine Leucyl-Phenylalanine results in increased expression of MPO protein] (PMID 17159805)
- Atenolol inhibits the reaction [the compound inhibits the reaction [Lipopolysaccharides results in increased expression of NOS2 protein]] (PMID 19439816)
- Atenolol inhibits the reaction [the compound inhibits the reaction [[Lipopolysaccharides results in increased expression of NOS2 protein] which results in increased abundance of Nitrites]] (PMID 19439816)
- the compound inhibits the reaction [Dopamine inhibits the reaction [Lipopolysaccharides results in increased expression of NOS2 protein]] (PMID 19439816)
- the compound inhibits the reaction [Dopamine inhibits the reaction [[Lipopolysaccharides results in increased expression of NOS2 protein] which results in increased abundance of Nitrites]] (PMID 19439816)
- the compound inhibits the reaction [Lipopolysaccharides results in increased expression of NOS2 protein] (PMID 19439816)
- the compound inhibits the reaction [[Lipopolysaccharides results in increased expression of NOS2 protein] which results in increased abundance of Nitrites] (PMID 19439816)
- the compound promotes the reaction [Wortmannin inhibits the reaction [Lipopolysaccharides results in increased expression of NOS2 protein]] (PMID 17159805)
- Prazosin inhibits the reaction [the compound inhibits the reaction [Lipopolysaccharides results in increased expression of NOS2 protein]] (PMID 19439816)
- Prazosin inhibits the reaction [the compound inhibits the reaction [[Lipopolysaccharides results in increased expression of NOS2 protein] which results in increased abundance of Nitrites]] (PMID 19439816)
- [Huang Qi co-treated with the compound] results in increased expression of RYR2 mRNA (PMID 21924056)

Effects on cell and tissue processes:
- the compound results in decreased membrane lipid catabolic process, in Myocardium (PMID 20457150)
- [the compound co-treated with Verapamil] results in increased negative regulation of cardiac muscle cell contraction, in Heart, Myocytes, Cardiac (PMID 37850394)
- [the compound results in decreased activity of RYR2 protein] which results in increased negative regulation of cardiac muscle cell contraction, in Heart, Myocytes, Cardiac (PMID 37850394)
- the compound results in increased negative regulation of cardiac muscle cell contraction, in Heart, Myocytes, Cardiac (PMID 37850394)
- ARRB1 mutant form inhibits the reaction [the compound results in increased primary miRNA processing], in Cells (PMID 24334028)
- the compound results in increased primary miRNA processing, in Cells (PMID 24334028)
- DROSHA mutant form inhibits the reaction [the compound results in increased primary miRNA processing], in Cells (PMID 24334028)
- [the compound affects regulation of bile acid metabolic process] which affects the abundance of Bile Acids and Salts, in Liver, Plasma, Bile (PMID 37632784)
- [the compound affects regulation of bile acid secretion] which affects the abundance of Bile Acids and Salts, in Liver, Plasma, Bile (PMID 37632784)

Compound: Carvedilol (MeSH D000077261)
